Ethanolamine degradation in Pseudomonas putida (strain W619)

Class: Amine and polyamine degradation

Member: Ethanolamine ammonia-lyase small subunit, gene eutC (PputW619_0594), UniProt B1J153, EC 4.3.1.7
  ethanolamine = acetaldehyde + NH4(+) [RHEA:15313]
  Cofactors: adenosylcob(III)alamin
  Location: Bacterial microcompartment
  Function: Catalyzes the deamination of various vicinal amino-alcohols to oxo compounds. Allows this organism to utilize ethanolamine as the sole source of nitrogen and carbon in the presence of external vitamin B12.
  Evidence for the pathway: by sequence model
